3-Methoxy-4',5-dihydroxy-trans-stilbene (cpd21387) in ModelSEED biochemistry

formula C15H14O3, charge 0, mass 242.0; SMILES COc1cc(O)cc(/C=C/c2ccc(O)cc2)c1; InChIKey KUWZXOMQXYWKBS-NSCUHMNNSA-N

Synonyms: 3-[(E)-2-(4-hydroxyphenyl)ethenyl]-5-methoxyphenol; resveratrol monomethyl ether

KEGG C20154; MetaCyc CPD-12871; ChEBI 63672

Formed in:
- S-Adenosyl-L-methionine + Resveratrol <=> S-Adenosyl-homocysteine + H+ + 3-Methoxy-4',5-dihydroxy-trans-stilbene (rxn16710, EC 2.1.1.240)
Consumed in:
- S-Adenosyl-L-methionine + 3-Methoxy-4',5-dihydroxy-trans-stilbene <=> S-Adenosyl-homocysteine + H+ + Pterostilbene (rxn16711, EC 2.1.1.240)